Regulon: SO1415 regulon
Species: Shewanella loihica PV-4
Database: RegPrecise 3
Regulator family: TetR
Regulator locus tag: Shew_0277
Regulog: SO1415 - Shewanellaceae
Regulator type: Transcription factor
Regulation mode: repressor
Size: 6 genes in 3 operons
Method: comparative genomics reconstruction; positions are relative to the first gene's start codon

Regulated operons:
- SO1414-SO1413-SO1412-SO1411. Site: ATTCGGGACATGGTTCACGAAT at -118 (score 6.3). Genes: SO1414 (Shew_0276): Flavocytochrome c flavin subunit; SO1413 (Shew_0275): Flavocytochrome c heme subunit; SO1412 (Shew_0274): outer membrane beta barrel protein; SO1411 (Shew_0273): conserved hypothetical outer membrane protein.
- SO1415. Site: ATTCGTGAACCATGTCCCGAAT at -235 (score 6.3). Genes: SO1415 (Shew_0277): Transcriptional regulator, TetR family.
- SO1410. Site: ATTCGCGAGCCAAGTCACGAAT at -151 (score 6.3). Genes: SO1410 (Shew_0272): periplasmic RmlC-type Cupin domain family protein.
